Complex: ZZS complex
Organism: Saccharomyces cerevisiae S288C
Complex Portal accession: CPX-5442
Also called: Zip2-Zip4-Spo16 complex

Complex that preferentially binds double-strand break hot spots during meiosis; ZIP2 is critical for complex binding to chromosomes

Gene Ontology: double-strand/single-strand DNA junction binding (GO:0000406); reciprocal meiotic recombination (GO:0007131)

Components:
SPO16 (Sporulation-specific protein 16, UniProt P17122), 1 copy
SPO22 (Sporulation-specific protein 22, UniProt P40511)
ZIP2 (Protein ZIP2, UniProt P53061), 1 copy

PDB structures: 6BZG, 6BZF
Evidence: biological system reconstruction evidence based on inference from background scientific knowledge used in manual assertion (ECO:0005547)
References: PMID 30566683, PMID 29440262